Receptor: Ptprc
Organism: Mus musculus
Protein name: Receptor-type tyrosine-protein phosphatase C

Ligands in cell-cell communication lists:
1. Cd22 (B-cell receptor CD22): listed by Baccin 2020, ConnectomeDB2025, LIANA mouse consensus, OmniPath ligrecextra; membrane ligand; curators' verdict: correct; PMID 12115612, 7537381, 15240561, 10648410, 16408005
2. Lgals1 (Galectin-1): listed by ConnectomeDB2025, LIANA mouse consensus; inferred from the human pair; PMID 10369126
3. Lgals9 (Galectin-9): listed by CellChatDB v2, ConnectomeDB2025; GALECTIN signalling; secreted signaling; PMID 30120235
4. Mrc1 (Macrophage mannose receptor 1): listed by ConnectomeDB2025, LIANA mouse consensus; PMID 10575006
5. Sema4d (Semaphorin-4D): listed by ConnectomeDB2025, NicheNet v1; inferred from the human pair; predicted; PMID 8955171
6. Cd2 (T-cell surface antigen CD2): listed by NicheNet v1; predicted
7. Cdh2 (Cadherin-2): listed by NicheNet v1; predicted
8. Ctnnb1 (Catenin beta-1): listed by Ding 2016
9. H2-Ea-ps: listed by NicheNet v1; predicted